MNXR148772: 4,4-dimethyl-5alpha-cholest-7-en-3beta-ol,ferrocytochrome-b5:oxygen oxidoreductase (hydroxylating)

Reaction: (3S,4R,5R,10R,13R,14R,17R)-4-(Hydroxymethyl)-4,10,13-trimethyl-17-[(2R)-6-methylheptan-2-yl]-1,2,3,5,6,9,11,12,14,15,16,17-dodecahydrocyclopenta[a]phenanthren-3-ol + 2 Ferricytochrome b5 + H2O = 2 Ferrocytochrome b5 + 4,4-Dimethyl-5alpha-cholest-7-en-3beta-ol + O2
Not balanced or not checked.
EC numbers: 1.14.18.9 (4alpha-methylsterol monooxygenase)

The same reaction in each source database:
- KEGG R04501 (4,4-dimethyl-5alpha-cholest-7-en-3beta-ol,ferrocytochrome-b5:oxygen oxidoreductase (hydroxylating)): 4,4-Dimethyl-5alpha-cholest-7-en-3beta-ol + 2 Ferrocytochrome b5 + Oxygen + 2 H+ <=> 4alpha-Hydroxymethyl-4beta-methyl-5alpha-cholest-7-en-3beta-ol + 2 Ferricytochrome b5 + H2O
